Hepatitis C Virus and Autophagy
Hepatitis C Virus and Autophagy. Linya Wang, et al. Biol Chem. ;396(11):1215-1222. PMC4778564, F4

HCV viral RNA is recognized by RIG-I, which activates MAVS to induce the expression of type I IFNs. The HCV NS3/4A protease cleaves MAVS to disrupt the RIG-I signaling pathway and blocks the induction of IFN-β and ISGs. The ATG5-ATG12 conjugate can bind to RIG-I and MAVS to inhibit their activities. HCV-induced autophagy also inhibits the RIG-I signaling pathway, although it is unclear whether this inhibition is mediated by the ATG5-ATG12 conjugate. In the presence of IFN-β, autophagy can mediate the degradation of HCV core and NS3/4A proteins.

Automatic matches of the figure's words to Homo sapiens gene names (unchecked): ATG5, ATG12, MAVS
